RHEA:40539: pikromycin synthase

Enzyme classification: EC 1.14.15.33, pikromycin synthase
Equation: 10-deoxymethymycin + 2 reduced [2Fe-2S]-[ferredoxin] + O2 + 2 H(+) = methymycin + 2 oxidized [2Fe-2S]-[ferredoxin] + H2O
Left side:
- 10-deoxymethymycin [10-deoxymethymycin(1+)]: CHEBI:63307; formula C25H44NO6, charge 1; SMILES CC[C@H]1OC(=O)[C@H](C)[C@@H](O[C@@H]2O[C@H](C)C[C@H]([NH+](C)C)[C@H]2O)[C@@H](C)C[C@@H](C)C(=O)/C=C/[C@H]1C
- O2 [dioxygen]: CHEBI:15379; formula O2, charge 0; SMILES O=O
- 2 x reduced [2Fe-2S]-[ferredoxin]: GENERIC:10001; reactive part [2Fe-2S](1+) (CHEBI:33738)
- 2 x H(+) [hydron]: CHEBI:15378; formula H, charge 1; SMILES [H+]
Right side:
- methymycin [methymycin(1+)]: CHEBI:77352; formula C25H44NO7, charge 1; SMILES CC[C@H]1OC(=O)[C@H](C)[C@@H](O[C@@H]2O[C@H](C)C[C@H]([NH+](C)C)[C@H]2O)[C@@H](C)C[C@@H](C)C(=O)/C=C/[C@]1(C)O
- H2O [water]: CHEBI:15377; formula H2O, charge 0; SMILES O
- 2 x oxidized [2Fe-2S]-[ferredoxin]: GENERIC:10000; reactive part [2Fe-2S](2+) (CHEBI:33737)
Reaction SMILES (left to right): CC[C@H]1OC(=O)[C@H](C)[C@@H](O[C@@H]2O[C@H](C)C[C@H]([NH+](C)C)[C@H]2O)[C@@H](C)C[C@@H](C)C(=O)/C=C/[C@H]1C.S1[Fe]S[Fe+]1.S1[Fe]S[Fe+]1.O=O.[H+].[H+]>>CC[C@H]1OC(=O)[C@H](C)[C@@H](O[C@@H]2O[C@H](C)C[C@H]([NH+](C)C)[C@H]2O)[C@@H](C)C[C@@H](C)C(=O)/C=C/[C@]1(C)O.S1[Fe+]S[Fe+]1.S1[Fe+]S[Fe+]1.[H]O[H]
Status: approved, chemically balanced.
Cross-references: MetaCyc RXN-15100; KEGG R06463

Enzymes curated in Swiss-Prot (1 proteins, 1 organisms):
- Streptomyces venezuelae: pikC, Cytochrome P450 monooxygenase PikC (O87605; experimental; PMID:16825192, PMID:19124459, PMID:19833867, PMID:24627965, PMID:9778370, PMID:9831532)

Literature: PMID:16825192, PMID:19124459, PMID:9831532
